MNXR153899: 3 4 Dihydroxy L phenylalanine transport

Reaction: PMF (MNXM01) [side 1] + L-dopa (MNXM279) [side 1] = PMF (MNXM01) [side 2] + L-dopa (MNXM279) [side 2]
Mass and charge balanced. Transport between compartments.
Compounds:
- PMF (MNXM01; mnx:PMF), H, charge 1, SMILES [H+]
- L-dopa (MNXM279; chebi:57504), C9H11NO4, charge 0, SMILES [NH3+][C@@H](CC1=CC=C(O)C(O)=C1)C(=O)[O-]

The same reaction in each source database:
- BiGG 34DHPHEtpp (3 4 Dihydroxy L phenylalanine transport): H+ [cytosol] + 3,4-Dihydroxy-L-phenylalanine [cytosol] = H+ [periplasm] + 3,4-Dihydroxy-L-phenylalanine [periplasm]
- VMH 34DHPHEt2: h [extracellular] + L-dopa [extracellular] => h [cytosol] + L-dopa [cytosol]
- VMH 34DHPHEt2pp: h [periplasm] + L-dopa [periplasm] => h [cytosol] + L-dopa [cytosol]
